Organism: Ignicoccus hospitalis (strain KIN4/I / DSM 18386 / JCM 14125)

Member: Putative [LysW]-L-2-aminoadipate/[LysW]-L-glutamate phosphate reductase, gene lysY (Igni_0728), UniProt A8AAF8, EC 1.2.1.103, 1.2.1.106
  [amino-group carrier protein]-C-terminal-N-(1-carboxy-5-oxopentan-1-yl)-L-glutamine + phosphate + NADP(+) = [amino-group carrier protein]-C-terminal-N-(1-carboxy-5-phosphooxy-5-oxopentan-1-yl)-L-glutamine + NADPH + H(+) [RHEA:41948]
  [amino-group carrier protein]-C-terminal-gamma-(L-glutamyl-5-semialdehyde)-L-glutamate + phosphate + NADP(+) = [amino-group carrier protein]-C-terminal-gamma-(5-phospho-L-glutamyl)-L-glutamate + NADPH + H(+) [RHEA:52668]
  Location: Cytoplasm
  Function: Involved in both the arginine and lysine biosynthetic pathways.
  Evidence for the pathway: by sequence model
Member: Putative [LysW]-aminoadipate/[LysW]-glutamate kinase, gene lysZ (Igni_0621), UniProt A8AA51, EC 2.7.2.17, 2.7.2.19
  [amino-group carrier protein]-C-terminal-N-(1,4-dicarboxybutan-1-yl)-L-glutamine + ATP = [amino-group carrier protein]-C-terminal-N-(1-carboxy-5-phosphooxy-5-oxopentan-1-yl)-L-glutamine + ADP [RHEA:41944]
  [amino-group carrier protein]-C-terminal-gamma-(L-glutamyl)-L-glutamate + ATP = [amino-group carrier protein]-C-terminal-gamma-(5-phospho-L-glutamyl)-L-glutamate + ADP [RHEA:52632]
  Location: Cytoplasm
  Function: Involved in both the arginine and lysine biosynthetic pathways. Phosphorylates the LysW-bound precursors glutamate (for arginine biosynthesis), respectively alpha-aminoadipate (for lysine biosynthesis).
  Evidence for the pathway: by sequence model

Sub-pathway: L-arginine from L-ornithine and carbamoyl phosphate
Step 2 of 3: Argininosuccinate synthase, gene argG (Igni_0635), UniProt A8AA65, EC 6.3.4.5
  L-citrulline + L-aspartate + ATP = 2-(N(omega)-L-arginino)succinate + AMP + diphosphate + H(+) [RHEA:10932]
  Location: Cytoplasm
  Evidence for the pathway: by sequence model

Pathway: L-arginine biosynthesis (amino-acid biosynthesis) in Ignicoccus hospitalis (strain KIN4/I / DSM 18386 / JCM 14125).
